# 9(S)-HPODE
KEGG compound C14827
Also called: 9(S)-HPOD; (10E,12Z)-(9S)-9-Hydroperoxyoctadeca-10,12-dienoic acid; (9S,10E,12Z)-9-Hydroperoxy-10,12-octadecadienoate

Properties
- Formula: C18H32O4
- Exact mass: 312.2301
- Mol weight: 312.44

Reactions
- Linoleate + Oxygen <=> 9(S)-HPODE (R07057, EC 1.13.11.58)
- 9(S)-HPODE <=> Colneleate + H2O (R09699, EC 4.2.1.121)

Pathways
- Linoleic acid metabolism (map00591)
- Metabolic pathways (map01100)

Classification
- Lipids > FA  Fatty acyls > FA02 Octadecanoids > FA0200 Other Octadecanoids

Cross-references
- CAS: 29774-12-7
- PubChem: 17395825
- ChEBI: 177850 34498
- LIPIDMAPS: LMFA02000012
- J-GLOBAL: J293.200H
